Interactions between CFTR and other ion channels
Organism: Rattus norvegicus. WikiPathways WP1485.
Classified as: chloride ion transport pathway

The CFTR receptor (an ion channel, which transports CL- out of the cell) can form a complex with CFTR assiciated protein (CAL), followed by degradation. If NHERF1 is present it will form a complex with the CFTR receptor (by binding the PDZ1 region), inhibiting degradation. This complex will bind to other proteins / ion channels. One of these ion channels is the Slc26 family, which binds to the PDZ2 region of NHERF1. After forming this complex  Cl- and NaHCO3 secretion will be performed.
The same thing happens with the ENaC (an ion channel, which transports Na+), which consists of 3 subunits (alfa, beta & gamma). This channels binds YES-accosiated protein (YAP), which in his turn binds the PDZ2 region of NHERF1. Also c-YES will bind to NHERF1, which inhibits the ENaC channel. By forming this complex Cl- secretion will be induced, while Na+ absorption will be reduced.

Interactions:
- CAL leads to Cftr:CAL complex
- NHERF1 leads to NHERF1:Cftr complex
- NHERF1:Cftr complex leads to YAP (Yap1):Cftr:NHERF1 complex
- NHERF1:Cftr complex leads to (Cl, NaHCO3)
- YAP (Yap1):Cftr:NHERF1 complex leads to (Na+, Cl)
- Cftr leads to Cftr:CAL complex
- Cftr leads to NHERF1:Cftr complex
- YAP (Yap1) leads to YAP (Yap1):Cftr:NHERF1 complex
- Slc26 family leads to (Cl, NaHCO3)
- ENaCg (Scnn1g) leads to ENaC
- ENaC leads to (Na+, Cl)
- ENaCb (Scnn1b) leads to ENaC
- ENaCa leads to ENaC
- c-Yes leads to (Na+, Cl)
- Na+ leads to Na+ (dashed line)
- NHERF1 leads to Slc26 family
- NHERF1 leads to Cftr
- NaHCO3 leads to NaHCO3 (dashed line)
- c-Yes inhibits ENaC

Genes and proteins (8): Cftr, Yap1, ENaCa, Scnn1b, Nherf1, CAL, Scnn1g, c-Yes

Metabolites: NaHCO3, Na+, Cl

References:
- Guggino WB et al. (2006) New insights into cystic fibrosis: molecular switches that regulate CFTR. Nat Rev Mol Cell Biol. PMID 16723978